Pathway figure: Schematic model for the "error-free" BRCA double strand break repair pathway Brief overview of components within the BRCA pathway used here as a working model that was tested here
Paper: The BRCA1/2 pathway prevents hematologic cancers in addition to breast and ovarian cancers. Bernard Friedenson. BMC Cancer. 2007;7:152-152. PMC1959234, F1
Candidate Homo sapiens genes, from OCR of the figure and alias matching: MRE11, RAD50, CHEK2, ATM, BRCA1, BRCA2

Caption: Schematic model for the "error-free" BRCA double strand break repair pathway Brief overview of components within the BRCA pathway used here as a working model that was tested here. The model is based largely on reference 16. BRCA2 is the same as FANCD1 and the interaction between BRCA1 and Fanconi anemia protein J is shown. While the gene products shown represent the over-all pathway, "error-free" double strand break repair by homologous recombination undoubtedly involves other proteins but the discussion is limited to those shown. Not shown are details of the 13 Fanconi anemia gene products and additional components including EMSY, a whole family of RAD51 related proteins, DCC, cohesins and accessory proteins. Deficiency states may be rare or unknown for these additional proteins and large epidemiologic studies are uncommon. Other protein kinases related to ATM carry out similar functions in response to other genotoxic stresses, and some of them collaborate with ATM. Proteins within the pathway also interact with other branches of the DNA damage response and with further proteins.
